Cytochrome-bo-red (cpd18078) in ModelSEED biochemistry

formula C42H42FeN8O8R4S2, charge -2

Formed in:
- Ubiquinol-8 [inside] + Cytochrome-bo-ox [inside] <=> 2 H+ [outside] + Ubiquinone-8 [inside] + Cytochrome-bo-red [inside] (rxn14421)
Consumed in:
- 0.5 O2 [inside] + 4 H+ [inside] + Cytochrome-bo-red [inside] <=> H2O [inside] + 2 H+ [outside] + Cytochrome-bo-ox [inside] (rxn14422)